Organism: Streptococcus pneumoniae (strain P1031)

Sub-pathway: D-glyceraldehyde 3-phosphate and glycerone phosphate from D-glucose
Step 3 of 4: ATP-dependent 6-phosphofructokinase, gene pfkA (SPP_0904), UniProt C1CJY4, EC 2.7.1.11
  beta-D-fructose 6-phosphate + ATP = beta-D-fructose 1,6-bisphosphate + ADP + H(+) [RHEA:16109]
  Cofactors: Mg(2+)
  Regulation: Allosterically activated by ADP and other diphosphonucleosides, and allosterically inhibited by phosphoenolpyruvate.
  Location: Cytoplasm
  Function: Catalyzes the phosphorylation of D-fructose 6-phosphate to fructose 1,6-bisphosphate by ATP, the first committing step of glycolysis.
  Evidence for the pathway: by sequence model

Sub-pathway: pyruvate from D-glyceraldehyde 3-phosphate
Step 2 of 5: Phosphoglycerate kinase, gene pgk (SPP_0521), UniProt C1CIZ1, EC 2.7.2.3
  (2R)-3-phosphoglycerate + ATP = (2R)-3-phospho-glyceroyl phosphate + ADP [RHEA:14801]
  Location: Cytoplasm
  Evidence for the pathway: by sequence model
Step 3 of 5: 2,3-bisphosphoglycerate-dependent phosphoglycerate mutase, gene gpmA (SPP_1674), UniProt C1CLZ5, EC 5.4.2.11
  (2R)-2-phosphoglycerate = (2R)-3-phosphoglycerate [RHEA:15901]
  Evidence for the pathway: by sequence model
Step 4 of 5: Enolase, gene eno (SPP_1133), UniProt C1CKJ0, EC 4.2.1.11
  (2R)-2-phosphoglycerate = phosphoenolpyruvate + H2O [RHEA:10164]
  Cofactors: Mg(2+)
  Location: Cytoplasm. Secreted. Cell surface
  Evidence for the pathway: by sequence model

Pathway: glycolysis (carbohydrate degradation) in Streptococcus pneumoniae (strain P1031).
